RHEA:76415: 3',3'-cGAMP(out) + n H(+)(out) = 3',3'-cGAMP(in) + n H(+)(in)

Left side:
- 3',3'-cGAMP [c-GMP-AMP(2−)] (outside): CHEBI:71501; formula C20H22N10O13P2, charge -2; SMILES Nc1nc2c(ncn2[C@@H]2O[C@@H]3COP(=O)([O-])O[C@H]4[C@@H](O)[C@H](n5cnc6c(N)ncnc65)O[C@@H]4COP(=O)([O-])O[C@H]3[C@H]2O)c(=O)[nH]1
- n x H(+) [hydron] (outside): CHEBI:15378; formula H, charge 1; SMILES [H+]
Right side:
- 3',3'-cGAMP [c-GMP-AMP(2−)] (inside): CHEBI:71501; formula C20H22N10O13P2, charge -2; SMILES Nc1nc2c(ncn2[C@@H]2O[C@@H]3COP(=O)([O-])O[C@H]4[C@@H](O)[C@H](n5cnc6c(N)ncnc65)O[C@@H]4COP(=O)([O-])O[C@H]3[C@H]2O)c(=O)[nH]1
- n x H(+) [hydron] (inside): CHEBI:15378; formula H, charge 1; SMILES [H+]
Reaction SMILES (left to right): NC1=NC2=C(/N=C\N2[C@@H]2O[C@@H]3COP(=O)([O-])O[C@H]4[C@@H](O)[C@H](N5/C=N\C6=C5N=CN=C6N)O[C@@H]4COP(=O)([O-])O[C@H]3[C@H]2O)C(=O)N1.[H+].[H+].[H+].[H+].[H+]>>NC1=NC2=C(/N=C\N2[C@@H]2O[C@@H]3COP(=O)([O-])O[C@H]4[C@@H](O)[C@H](N5/C=N\C6=C5N=CN=C6N)O[C@@H]4COP(=O)([O-])O[C@H]3[C@H]2O)C(=O)N1.[H+].[H+].[H+].[H+].[H+]
Status: approved, transport across a membrane, chemically balanced.

Enzymes curated in Swiss-Prot (3 proteins, 3 organisms):
- Homo sapiens (Human): SLC46A2, Solute carrier family 46 member 2 (Q9BY10; physiological direction left-to-right; experimental; PMID:34235268)
- Canis lupus familiaris (Dog) (Canis familiaris): SLC46A2, Solute carrier family 46 member 2 (Q866G7; physiological direction left-to-right; by similarity)
- Mus musculus (Mouse): Slc46a2, Solute carrier family 46 member 2 (Q8CA03; physiological direction left-to-right; by similarity)

Literature: PMID:34235268
